Washc5 (MGI:MGI:2146110)
Organism: Mus musculus
Type: Gene Ontology causal activity model

Annotated activities:
- Washc5 has identical protein binding [PMID 30061306]
- Washc5 acts causally upstream of or within protein-containing complex localization (occurs in melanocyte) [PMID 27390154]
- Washc5 acts causally upstream of or within protein-containing complex organization (input WASH complex) [PMID 26572744]
- Washc5 acts causally upstream of or within regulation of actin nucleation (occurs in melanocyte) [PMID 27390154]
- Washc5 acts causally upstream of or within protein-containing complex organization [PMID 30061306]
- Washc5 acts causally upstream of or within endosome fission [PMID 30061306]
- Washc5 acts causally upstream of or within exocytosis [PMID 30061306]
- Washc5 acts causally upstream of or within lysosome organization [PMID 30061306]
- Washc5 acts causally upstream of or within cholesterol homeostasis [PMID 26965651]
- Washc5 acts causally upstream of or within phagocytosis [PMID 30061306]
- Washc5 acts causally upstream of or within endosomal transport [GO_REF:0000008]
- Washc5 acts causally upstream of or within regulation of vesicle size (occurs in melanocyte) [PMID 27390154]
Other statements:
- Washc5 (located in cytoplasm) [PMID 30061306]
- Washc5 (located in endosome) [PMID 20923837]
- Washc5 (part of WASH complex (part of melanocyte)) [PMID 27390154]
- Washc5 (part of WASH complex) [PMID 30061306]